Organism: Homo sapiens
Source: TCDB, family

Members (5):
FAIM2, GRINA, TMBIM1, TMBIM4, TMBIM6

Category: Calcium Transporter A (CaTA) Family (formerly the Testis-Enhanced Gene Transfer (TEGT))